LATS1
Oryzias latipes, iPTMnet

Note: the organism is that of the substrates

Substrates (phosphorylation sites) (1):
- yap1 (Yes1 associated transcriptional regulator): S119 (UniProt); S21 (UniProt); S69 (UniProt); S87 (UniProt); PMID 25778702
